valienone (cpd25779) in ModelSEED biochemistry

formula C7H10O5, charge 0, mass 174.0; SMILES O=C1C=C(CO)[C@@H](O)[C@H](O)[C@H]1O; InChIKey WQMTVIWUDHFWNR-VQVTYTSYSA-N

Synonyms: (4R,5S,6R)-4,5,6-trihydroxy-3-(hydroxymethyl)cyclohex-2-en-1-one

MetaCyc CPD-9665; ChEBI 111521

Formed in:
- 5-epi-valiolone => H2O + valienone (rxn25387)
- validone => 2 H+ + valienone (rxn25388)
Consumed in:
- ATP + valienone <=> ADP + H+ + valienone-7-phosphate (rxn25389, EC 2.7.1.214)